N-Demethyl-desepoxymaytansinol (cpd21369) in ModelSEED biochemistry

formula C27H35ClN2O7, charge 0, mass 534.0; SMILES COc1cc2cc(c1Cl)NC(=O)C[C@H](O)/C(C)=C/[C@H](C)[C@@H]1C[C@@](O)(NC(=O)O1)[C@H](OC)/C=C/C=C(\C)C2; InChIKey LWEZDLMHKGUTCV-BNPWFJPTSA-N

Synonyms: N-desmethyl-4,5-desepoxy-maytansinol; N-Desmethyl-4,5-desepoxymaytansinol

KEGG C20136; MetaCyc CPD-25393

Formed in:
- Carbamoylphosphate + 20-O-Methyl-19-chloroproansamitocin <=> Phosphate + N-Demethyl-desepoxymaytansinol (rxn16694, EC 2.1.3.-)
Consumed in:
- Isobutyryl-CoA + N-Demethyl-desepoxymaytansinol <=> CoA + N-Demethyl-desepoxyansamitocin P-3 (rxn16695)